# 2-keto-3-deoxygluconate permease (kdgT, b3909, UniProt P0A712); also called KDG permease

Organism: Escherichia coli K-12 MG1655
Location: Cell inner membrane; Multi-pass membrane protein
General function: Involved in 2-keto-3-deoxygluconate:hydrogen symporter activity
Specific function: The 2-keto-3-deoxygluconate permease transports the degraded pectin products into the bacterial cell, where they serve as carbon and energy sources. This is a hydrogen coupled transport system

## Pathways
hexuronide and hexuronate degradation (PW000834); inner membrane transport (PW000786)

## Metabolites
2-Keto-3-deoxy-D-gluconic acid; D-Glucuronic acid; Hydrogen ion

## Gene Ontology
Component: cell part; integral to membrane; intrinsic to membrane; membrane part
Function: 2-keto-3-deoxygluconate:hydrogen symporter activity; cation transmembrane transporter activity; cation:sugar symporter activity; ion transmembrane transporter activity; solute:cation symporter activity; substrate-specific transmembrane transporter activity; transmembrane transporter activity; transporter activity
Process: carbohydrate transport; establishment of localization; transport

## References
PMID 9278503, PMID 15919996, PMID 16738553, PMID 8346018